Cytochrome cL (cpd19499) in ModelSEED biochemistry

Synonyms: Ferricytochrome cL

KEGG C18233

Consumed in:
- Ethanol + 2 Cytochrome cL <=> Acetaldehyde + 2 Reduced cytochrome cL (rxn15989, EC 1.1.2.7)
- 2-Chloroethanol + 2 Cytochrome cL <=> 2-Chloroethanal + 2 Reduced cytochrome cL (rxn15990, EC 1.1.2.7)
- Methanol + 2 Cytochrome cL <=> Formaldehyde + 2 H+ + 2 Reduced cytochrome cL (rxn39283)
- 1-Alcohol + 2 Cytochrome cL <=> 2 H+ + RCHO + 2 Reduced cytochrome cL (rxn40449)